Automatic matches of the figure's words to Homo sapiens gene names (unchecked): JAK1, JAK3, GRB2

Caption: Schematic of the IL7R structure and signaling mechanism. The normal IL7R is a heterodimer formed by the IL7Rα and the IL2Rγ chain (γc) upon IL-7 binding. Interaction with IL-7 is mediated by residues corresponding to the elbow region that connects the D1 and D2 extracellular domains of the receptors. Dimerization induces the formation of cholesterol-enriched membrane microdomains (lipid rafts) and the approximation and reciprocal activation of JAK1 and JAK3, followed by phosphorylation of IL7Rα’s residue Y449. FERM proteins mediate anchoring of the receptor to F-actin. Microtubules are anchored to actin allowing translocation of STAT5 up to the membrane. Once phosphorylated, STAT5 forms dimers and is transported by kinesin along microtubules towards the nucleus where it activates transcription of different genes involved in cell survival and proliferation programs. Y449 phosphorylation also recruits and activates the PI3K pathway, which converts phosphatidylinositol (4,5)-bisphosphate (PIP2) into phosphatidylinositol (3–5)-trisphosphate (PIP3). PDK1 and AKT bind to PIP3, enabling AKT to be phosphorylated by PDK1 on S308. Complete activation of AKT requires phosphorylation on S473 by mTORC2. The mechanism of RAS activation by the IL7R is unknown, but one can suppose that tyrosine phosphorylation in the IL7R, JAK1, or JAK3 provides binding sites for adaptor proteins, such as Shc and/or Grb2, that upon phosphorylation recruit SOS to the plasma membrane, which in turn activates RAS.
Paper: Deleterious and Oncogenic Mutations in the IL7RA. Lívia Weijenborg Campos, et al. Cancers (Basel). 2019 Dec;11(12):1952. PMC6966522, F2
Pathway figure: The IL7R structure and signaling mechanism
